Candidate Homo sapiens genes, from OCR of the figure and alias matching: SPP1, SPHK1, ACY1

Caption: The sphingolipid biosynthetic pathway in plants and the inhibition of this pathway by FB1.
Paper: Fumonisin B1: A Tool for Exploring the Multiple Functions of Sphingolipids in Plants. Hong-Yun Zeng, et al. Front Plant Sci. 2020;11:600458. PMC7652989, F1
Pathway figure: Sphingolipid biosynthetic pathway in plants and the inhibition of this pathway by FB1
